A biochemical reaction

Equation:
D-Lysopine + NADP+ + H2O <=> L-Lysine + Pyruvate + NADPH + H+

Compounds:
* H2O (C00001, H2O)
* NADPH (C00005, C21H30N7O17P3)
* NADP+ (C00006, C21H29N7O17P3)
* Pyruvate (C00022, C3H4O3)
* L-Lysine (C00047, C6H14N2O2)
* H+ (C00080, H)
* D-Lysopine (C04020, C9H18N2O4)

Substrate-product pairs:
* NADPH / NADP+ (RC00001)
* L-Lysine / D-Lysopine (RC00283)
* Pyruvate / D-Lysopine (RC00581)

Pathways:
* Lysine degradation (map00310)

This reaction is N2-(D-1-carboxylethyl)-L-lysine:NADP+ oxidoreductase (L-lysine-forming).
KEGG reaction R00452

Enzymes:
* D-lysopine dehydrogenase (EC 1.5.1.16)

Cross-references:
* RHEA: 17628
